Reaction: an [E1 SAMP-activating enzyme]-L-cysteine + a [SAMP] C-terminal glycine + ATP = diphosphate + AMP + an S-[SAMP]-[E1 SAMP-activating enzyme]-L-cysteine
Not balanced or not checked.
Compounds:
- an [E1 SAMP-activating enzyme]-L-cysteine (MNXM1089827; metacycM:SAMP-activating-protein-E1-L-cys), C3H5NOS*2, charge 0, SMILES [*]N[C@@H](CS)C([*])=O
- a [SAMP] C-terminal glycine (MNXM148775; metacycM:SAMP-C-Terminal-Glycine), C2H3NO2*, charge -1, SMILES [*]NCC(=O)[O-]
- ATP (MNXM3; chebi:30616), C10H12N5O13P3, charge -4, SMILES NC1=NC=NC2=C1N=CN2[C@@H]1O[C@H](COP(=O)([O-])OP(=O)([O-])OP(=O)([O-])[O-])[C@@H](O)[C@H]1O
- diphosphate (MNXM11; chebi:33019), HO7P2, charge -3, SMILES [H]OP(=O)([O-])OP(=O)([O-])[O-]
- AMP (MNXM728294; chebi:456215), C10H12N5O7P, charge -2, SMILES NC1=NC=NC2=C1N=CN2[C@@H]1O[C@H](COP(=O)([O-])[O-])[C@@H](O)[C@H]1O
- an S-[SAMP]-[E1 SAMP-activating enzyme]-L-cysteine (MNXM744041; metacycM:S-SAMP-SAP-E1-L-cysteine), C5H7N2O2S*3, charge 0, SMILES [*]NCC(=O)SC[C@H](N[*])C([*])=O

The same reaction in each source database:
- MetaCyc: ATP + an [E1 SAMP-activating enzyme]-L-cysteine + a [SAMP] C-terminal glycine => an S-[SAMP]-[E1 SAMP-activating enzyme]-L-cysteine + AMP + diphosphate

Names: E1 SAMP-activating enzyme
EC numbers: 6.2.1.55 (E1 SAMP-activating enzyme)
Source identifiers: MetaCyc RXN-18794
MetaNetX MNXR164078
